Pathway figure: Model of cGAS-mediated antiviral function in EV-A71, SVV, and FMDV replication
Paper: Innate sensing of picornavirus infection involves cGAS-STING-mediated antiviral responses triggered by mitochondrial DNA release. Huisheng Liu, et al. PLoS Pathog. 2023 Feb;19(2):e1011132. PMC9934381, F11
Candidate Homo sapiens genes, from OCR of the figure and alias matching: CGAS, TBK1, IRF3
Candidate Mus musculus genes, from OCR of the figure and alias matching: Cgas, Tbk1, Irf3

Caption: In this model, cytosolic mtDNA released after EV-A71, SVV, and FMDV infection binds to cGAS to activate cGAS-mediated signal transduction, resulting in the antiviral responses. Virus immune evasion strategies include SVV 2C induced the reduction of cGAS by activation of autophagy and FMDV 2B and 3Cpro proteins which inhibit STING expression to block the antiviral response. Furthermore, EV-A71, CA16, and EMCV 2C can antagonize activation of the cGAS-STING signaling pathway by impairing the interaction of STING with TBK1, while FMDV Lpro and EV-A71 2A proteins inhibit cGAS-STING-induced IFN-β protein expression.
